GARS1 (Homo sapiens): relations recorded in HumanCyc
These relations were computed from reaction records, so a cited paper may support only one of the underlying steps.

GARS1 catalyses a step that follows the step catalysed by AGXT [PMID 6783036]; AGXT2 [PMID 2158891, 12690580, 20018850]; ANPEP; CNDP2 [PMID 12473676, 12690580, 19346245]; DPEP1 [PMID 6293969]; DPEP2 [PMID 12738806]; PIPOX [PMID 10642506]; SHMT1 [PMID 627563, 3110140, 6795186, 8505317, 9753690, 11802770 and 1 more]; SHMT2 [PMID 8999870]; SLC36A1 [PMID 12809675]; SLC38A5; SLC6A18 [PMID 12690580, 15121838, 16125675, 19478081]; SLC6A5 [PMID 8183239, 9845349, 12690580, 16751771]; SLC6A9 [PMID 8183239, 9845349, 12690580, 16751771].
GARS1 catalyses a step that precedes the step catalysed by AK1; AK2 [PMID 5484814, 6182143, 12690580]; AK3 [PMID 218813, 12690580]; AK4; AK5 [PMID 10215863]; AK7; AK8; AMPD1 [PMID 1429593, 9857047, 12690580]; AMPD2 [PMID 1429593, 7646062, 9857047, 12690580, 15646034]; AMPD3 [PMID 1429593, 9857047, 12690580]; NT5C1A [PMID 8967393, 11133996]; NT5C1B [PMID 11690631, 12690580, 12750059]; NT5C2; NT5C3A; NT5E.